Pathway figure: Biosynthetic pathway towards merochlorin A (1) and B (2)
Paper: A Multitasking Vanadium-Dependent Chloroperoxidase as an Inspiration for the Chemical Synthesis of the Merochlorins. Stefan Diethelm, et al. Angew Chem Int Ed Engl. ;53(41):11023-11026. PMC4226426, Scheme 1
Automatic matches of the figure's words to Homo sapiens gene names (unchecked): CLEC4D, PPOX

Caption: Biosynthetic pathway towards merochlorin A (1) and B (2). DMAPP = dimethylallyl diphosphate, GPP = geranyl diphosphate.
